Nlrc4 (MGI:MGI:3036243)
GO-CAM causal activity model. Organism: Mus musculus.

Annotated activities:
- Nlrc4 acts causally upstream of or within regulation of apoptotic process [mutant phenotype: PMID 15190255]
- Nlrc4 acts causally upstream of or within inflammatory response [mutant phenotype: PMID 15190255]
- Nlrc4 acts causally upstream of or within obsolete regulation of cysteine-type endopeptidase activity [mutant phenotype: PMID 15190255]